Organism: Homo sapiens

Regulation collected from pathway and interaction resources:
FOXP3 (Forkhead box protein P3) regulates transcription of [this gene product] [HTRIdb; PMID 20554955]
STAT6 (Signal transducer and activator of transcription 6) regulates transcription of [this gene product] [PAZAR; PMID 21828071]

Intercellular roles and location: ecm, extracellular, intracellular, secreted

Target: PPT1
Identifier: P50897
Protein name: Palmitoyl-protein thioesterase 1